S-nitro-N-acetylpenicillamine
Canis lupus familiaris, Comparative Toxicogenomics Database, MeSH C110881

Effects on cell and tissue processes:
- Halothane inhibits the reaction [S-nitro-N-acetylpenicillamine results in increased vasodilation], in Cerebral Arteries (PMID 9495413)
- S-nitro-N-acetylpenicillamine results in increased vasodilation, in Cerebral Arteries (PMID 9495413)
